A KEGG ortholog group

The ortholog described above: SOSS complex subunit C
KEGG ortholog K28890
Symbol: INIP

[Genes in model organisms]
  Homo sapiens (human): 112268470, INIP
  Drosophila melanogaster (fruit fly): CG42374
  Rattus norvegicus (rat): Inip
